Pathway: AMP biosynthesis via salvage pathway
Organism: Borreliella burgdorferi (strain ZS7) (Borrelia burgdorferi)

Class: Purine metabolism

Sub-pathway: AMP from adenine
Step 1 of 1: Adenine phosphoribosyltransferase, gene apt (BbuZS7_0806), UniProt B7J0M3, EC 2.4.2.7
  AMP + diphosphate = 5-phospho-alpha-D-ribose 1-diphosphate + adenine [RHEA:16609]
  Location: Cytoplasm
  Function: Catalyzes a salvage reaction resulting in the formation of AMP, that is energically less costly than de novo synthesis.
  Evidence for the pathway: by sequence model
